Thromboxane A2
Homo sapiens, Comparative Toxicogenomics Database, MeSH D013928

Interactions in context:
- F2 protein results in increased abundance of Thromboxane A2 metabolite (PMID 10027849)
- Indomethacin inhibits the reaction [F2 protein results in increased abundance of Thromboxane A2 metabolite] (PMID 10027849)
- N-(2-cyclohexyloxy-4-nitrophenyl)methanesulfonamide inhibits the reaction [F2 protein results in increased abundance of Thromboxane A2 metabolite] (PMID 10027849)
- PLA2G2A protein results in increased abundance of Thromboxane A2 metabolite (PMID 10027849)
- varespladib inhibits the reaction [PLA2G2A protein results in increased abundance of Thromboxane A2 metabolite] (PMID 10027849)
- [Aspirin results in increased acetylation of PTGS1 protein] which results in decreased chemical synthesis of Thromboxane A2 (PMID 16484611)
- PTGS1 gene SNP affects the chemical synthesis of Thromboxane A2 (PMID 16150050)
- 1-phenyl-6,7-dihydroxy-isochroman inhibits the reaction [[Lipopolysaccharides results in increased activity of PTGS2 protein] which results in increased chemical synthesis of Thromboxane A2] (PMID 21269535)
- [Lipopolysaccharides results in increased activity of PTGS2 protein] which results in increased chemical synthesis of Thromboxane A2 (PMID 21269535)
- PTGS2 protein results in increased chemical synthesis of Thromboxane A2 (PMID 14726416)

Effects on cell and tissue processes:
- Thromboxane A2 analog inhibits the reaction [N-(2-cyclohexyloxy-4-nitrophenyl)methanesulfonamide inhibits the reaction [[THPO protein co-treated with KITLG protein] results in increased positive regulation of megakaryocyte differentiation]], in Fetal Blood, Hematopoietic Stem Cells (PMID 14726416)
- [PTGS2 protein results in increased chemical synthesis of Thromboxane A2] which affects regulation of megakaryocyte differentiation, in Fetal Blood, Hematopoietic Stem Cells (PMID 14726416)
